Fxr2: innate immunity interactions
Curated in InnateDB. Organism: Mus musculus.

- Eed interacts with Fxr2 (physical association). coimmunoprecipitation, stem cell, embryo, PMID 24457600; affinity chromatography technology, PMID 24457600